2-Aminomalonate semialdehyde (cpd08626) in ModelSEED biochemistry

formula C3H5NO3, charge 0, mass 103.0; SMILES [NH3+][C@@H](C=O)C(=O)[O-]; InChIKey XMTCKNXTTXDPJX-REOHCLBHSA-N

Synonyms: (2S)-2-ammonio-3-oxopropanoate; (2S)-2-azaniumyl-3-oxopropanoate; (S)-formylglycine; (S)-Calpha-formylglycine; 2-Ammoniomalonate semialdehyde; 2-aminomalonate-semialdehyde; 3-oxo-L-alanine; Calpha-formylglycine

KEGG C11822; MetaCyc 2-AMINOMALONATE-SEMIALDEHYDE; ChEBI 77662; BiGG 2amsa

Formed in:
- NADP + L-Serine <=> NADPH + H+ + 2-Aminomalonate semialdehyde (rxn04137, EC 1.1.1.276)
- NADP + D-Serine <=> NADPH + H+ + 2-Aminomalonate semialdehyde (rxn08371)
- NAD + L-Serine <=> NADH + H+ + 2-Aminomalonate semialdehyde (rxn46591)
Consumed in:
- H+ + 2-Aminomalonate semialdehyde => CO2 + Aminoacetaldehyde (rxn04645)